Possible Homo sapiens genes, matched automatically to the figure's text: MEF2C, HDAC9, MAPK7, SIX1, TLE4, SPIB, MSX1, GATA2, GATA3, EYA1

Caption: This GRN summarizes the results obtained in our study. SIX1 is located at a central position targeted by copy number gains. The WNT-signalling pathway (dashed line) activates SIX1 expression. MEF2C regulates SIX1 transcription depending on posttranslational modifications by MAPK7 (inhibits the suppressive function of MEF2C) and HDAC9 (activates the suppressive function of MEF2C). Target genes regulated by SIX1 include GATA3, MSX1, GATA2, and SPIB. Their deregulation may inhibit B-cell differentiation processes. EYA1 and TLE4 may operate as activatory and inhibitory cofactors, respectively. Red: elevated expression level, green: reduced expression level.
Paper: Aberrant expression of homeobox gene SIX1 in Hodgkin lymphoma. Stefan Nagel, et al. Oncotarget. 2015 Nov 24;6(37):40112-40126. PMC4741883, F8
Pathway figure: Aberrant expression of homeobox gene SIX1 in Hodgkin lymphoma
